Nfatc1 (nuclear factor of activated T cells, cytoplasmic, calcineurin dependent 1)
Mus musculus, TRRUST v2

Content: regulatory links found by sentence-based text mining and checked by hand

Activated targets (5):
- Csf2 (colony stimulating factor 2 (granulocyte-macrophage)): PMID 17283044
- Foxp3 (forkhead box P3): PMID 18157133, 18842300
- Il2 (interleukin 2): PMID 10656874
- Il4 (interleukin 4): PMID 21454593
- Oscar (osteoclast associated receptor): PMID 16109714

Repressed targets (2):
- B3gat1 (beta-1,3-glucuronyltransferase 1): PMID 19147493
- Pag1 (phosphoprotein associated with glycosphingolipid microdomains 1): PMID 19874196

Targets, direction not stated (7):
- Il2ra (interleukin 2 receptor, alpha chain): PMID 9763616
- Aqp2 (aquaporin 2): PMID 17166937
- Cx3cr1 (C-X3-C motif chemokine receptor 1): PMID 15347678
- Bmp7 (bone morphogenetic protein 7): PMID 20375015
- Itgb3 (integrin beta 3): PMID 18288635
- Dcstamp (dendrocyte expressed seven transmembrane protein): PMID 17402846
- Il12b (interleukin 12b): PMID 19893639
